Kinetic measurements of one enzymatic reaction
Oryza sativa: Acyltransferases (EC 2.3.1), TBT2 (Q2R0J4). Source: Evolutionarily Distinct BAHD N-Acyltransferases Are Responsible for Natural Variation of Aromatic Amine Conjugates in Rice (PMID 27354554).
  forward direction; tissue seed; rate law Michaelis-Menten; recombinant; pH 7.4, 37 °C; concentration(Tyramine) 0 to 0.0008 M, kcat 0.14 ± 0.02 s^-1, concentration(Benzoyl-CoA) 0.0005 M, Km(Tyramine) 0.0001143 ± 1.12e-05 M, kcat/Km(Tyramine) 1000 M^-1 s^-1

Reaction: Benzoyl-CoA + Tyramine <-> Coenzyme A + N-Benzoyltyramine (SABIO-RK)